cytokine_receptor
Organism: Homo sapiens
Source: Baccin2019, subclass

Members (82):
- A0A087WTB5, ACVR1, ACVR1B, ACVR1C, ACVR2A, ACVR2B, ACVRL1, AMFR, BMPR1A, BMPR1B, BMPR2, CD27, CD63, CNTFR, CSF1R, CSF2RA, CSF2RB, CSF3R, EDNRA, EDNRB, EGFR, ENG, ERBB3, FAS, FGFR1, FGFRL1, FXYD6, FZD1, FZD10, FZD2, FZD3, FZD4, FZD5, FZD6, FZD7, FZD8, FZD9, GPC4, HJV, IFNAR1, IFNAR2, IFNGR1, IFNLR1, IL27RA, IL3RA, IL6ST, IL7R, KDR, KEL, KIT
- LGR4, LIFR, LRP5, LTBR, MARCO, NRP1, ORAI2, ROR1, ROR2, RYK, SDC1, SDC2, SDC3, SDC4, TGFBR1, TGFBR2, TNFRSF10A, TNFRSF10B, TNFRSF11A, TNFRSF11B, TNFRSF12A, TNFRSF13B, TNFRSF13C, TNFRSF14, TNFRSF17, TNFRSF18, TNFRSF1A, TNFRSF1B, TNFRSF21, TNFRSF8, TNFRSF9, TRAF2